Automatic matches of the figure's words to Homo sapiens gene names (unchecked): HCG18, HCG17, MIR133B, FGFR1, AKT1, AKT2, AKT3, PIK3CA, PIK3CB, PIK3CD, PIK3CG, PIK3R3, PIK3R4, PIK3R5, PIK3R6, PIK3R1, PIK3R2

Caption: lncHCG18 is upregulated in LHSCC, and HCG18 could competitively bind with miR-133b. miR-133b is downregulated in LHSCC and can competitively bind with FGFR1. Downregulation of FGFR1 inhibits the viability, migration and invasion of LHSCC cells via the PI3K/AKT signaling pathway. miR, microRNA; FGFR1, fibroblast growth factor receptor 1; lncRNA, long non-coding RNA; HCG18, HLA complex group 18; LHSCC, laryngeal and hypopharyngeal squamous cell carcinoma.
Paper: Long non-coding RNA HCG18 facilitates the progression of laryngeal and hypopharyngeal squamous cell carcinoma by upregulating FGFR1 via miR-133b. Hongbin Peng, et al. Mol Med Rep. 2022 Feb;25(2):46. PMC8674708, F8
Pathway figure: Long non-coding RNA HCG18 facilitates the progression of laryngeal and hypopharyngeal squamous cell carcinoma by upregulating FGFR1 via miR-133b
